Organism: not recorded

Function
Corticotropin (ACTH or adrenocorticotropic hormone) is a polypeptide hormone produced and secreted by the pituitary gland. It is an important player in the hypothalamic-pituitary-adrenal axis.

Enzyme or complex: Bevacizumab (adrenocorticotropin)